Data on one enzyme class from the literature (BRENDA) (part 2 of 2)
Reaction: broad endopeptidase specificity. Cleaves Glu-Val-Asn-Leu-/-Asp-Ala-Glu-Phe in the Swedish variant of Alzheimer's amyloid precursor protein

Ghosh, A.K.; Brindisi, M.; Yen, Y.C.; Lendy, E.K.; Kovela, S.; Cardenas, E.L.; Reddy, B.S.; Rao, K.V.; Downs, D.; Huang, X.; Tang, J.; Mesecar, A.D. Highly selective and potent human beta-secretase 2 (BACE2) inhibitors against type 2 diabetes design, synthesis, X-ray structure and structure-activity relationship studies (2019), ChemMedChem, 14, 545-560 .
Organisms: Homo sapiens
Natural substrates and products: amyloid-beta precursor protein + H2O -> ?
Inhibitors (-): N1-((2S,3R)-3-hydroxy-1-phenyl-4-((3-(trifluoromethyl)benzyl)amino)butan-2-yl)-N3,5-dimethyl-N3-((R)-1-phenylethyl)isophthalamide; N3-[(1S,2R)-1-benzyl-2-hydroxy-3-[[(1S,2S)-2-hydroxy-1-(isobutylcarbamoyl)pentyl]amino]propyl]-N1-methyl-N1-[(1R)-1-phenylpropyl]benzene-1,3-dicarboxamide; N3-[(1S,2R)-1-benzyl-2-hydroxy-3-[[(1S,2S)-2-hydroxy-1-(isobutylcarbamoyl)propyl]amino]propyl]-5-[methyl(methylsulfonyl)amino]-N1-[(1R)-1-phenylpropyl]benzene-1,3-dicarboxamide
Crystal structure: in complex with inhibitor N3-[(1S,2R)-1-benzyl-2-hydroxy-3-[[(1S,2S)-2-hydroxy-1-(isobutylcarbamoyl)propyl]amino]propyl]-5-[methyl(methylsulfonyl)amino]-N1 -[(1R)-1-phenylpropyl]benzene-1,3-dicarboxamide

Fujimoto, K.; Matsuoka, E.; Asada, N.; Tadano, G.; Yamamoto, T.; Nakahara, K.; Fuchino, K.; Ito, H.; Kanegawa, N.; Moechars, D.; Gijsen, H.J.M.; Kusakabe, K.I. Structure-based design of selective beta-site amyloid precursor protein cleaving enzyme 1 (BACE1) inhibitors targeting the flap to gain selectivity over BACE2 (2019), J. Med. Chem., 62, 5080-5095 .
Organisms: Homo sapiens
Natural substrates and products: amyloid-beta precursor protein + H2O -> ?
Inhibitors (-): (R)-N-(3-(3-amino-1-methyl-9-oxa-4-thia-2-azaspiro[5.5]undec-2-en-1-yl)-4-fluorophenyl)-5-(fluoromethoxy)pyrazine-2-carboxamide; (R)-N-(3-(3-amino-5-methyl-9,9-dioxido-2,9-dithia-4-azaspiro[5.5]undec-3-en-5-yl)-4-fluorophenyl)-5-(fluoromethoxy)pyrazine-2-carboxamide; (R)-N-(3-(3-amino-9,9-difluoro-5-methyl-2-thia-4-azaspiro[5.5]undec-3-en-5-yl)-4-fluorophenyl)-5-(fluoromethoxy)pyrazine-2-carboxamide; (R)-N-(3-(7-amino-2,2-difluoro-9-methyl-6-thia-8-azaspiro[3.5]non-7-en-9-yl)-4-fluorophenyl)-5-(fluoromethoxy)pyrazine-2-carboxamide; (S)-N-(3-(2-amino-4-methyl-5,6-dihydro-4H-1,3-thiazin-4-yl)-4-fluorophenyl)-5-(2,2,2-trifluoroethoxy)pyrazine-2-carboxamide; (S)-N-(3-(2-amino-4-methyl-5,6-dihydro-4H-1,3-thiazin-4-yl)-4-fluorophenyl)-5-(difluoromethyl)pyrazine-2-carboxamide; (S)-N-(3-(2-amino-4-methyl-5,6-dihydro-4H-1,3-thiazin-4-yl)-4-fluorophenyl)-5-(fluoromethoxy)pyrazine-2-carboxamide; (S)-N-(3-(2-amino-4-methyl-5,6-dihydro-4H-1,3-thiazin-4-yl)-4-fluorophenyl)-5-chloropicolinamide; (S)-N-(3-(2-amino-4-methyl-5,6-dihydro-4H-1,3-thiazin-4-yl)-4-fluorophenyl)-5-cyanopicolinamide; (S)-N-(3-(2-amino-4-methyl-5,6-dihydro-4H-1,3-thiazin-4-yl)-4-fluorophenyl)-5-fluoropicolinamide; (S)-N-(3-(2-amino-4-methyl-5,6-dihydro-4H-1,3-thiazin-4-yl)-4-fluorophenyl)-5-methoxypyrazine-2-carboxamide; 4-[2-(2,6-diethylpyridin-4-yl)-5-(pyrimidin-5-yl)phenyl]-1-methyl-4,5-dihydro-1H-imidazol-2-amine; N-(3-((4R,5R)-2-amino-5-methoxy-4-methyl-5,6-dihydro-4H-1,3-thiazin-4-yl)-4-fluorophenyl)-5-(fluoromethoxy)pyrazine-2-carboxamide; N-(3-((4S,5R)-2-amino-4-methyl-5-(tetrahydro-2H-pyran-4-yl)-5,6-dihydro-4H-1,3-thiazin-4-yl)-4-fluorophenyl)-5-(fluoromethoxy)pyrazine-2-carboxamide; N-(3-((4S,5R)-2-amino-4-methyl-5-phenyl-5,6-dihydro-4H-1,3-thiazin-4-yl)-4-fluorophenyl)-5-(fluoromethoxy)pyrazine-2-carboxamide; N-(3-((4S,5S)-2-amino-4-methyl-5-phenyl-5,6-dihydro-4H-1,3-thiazin-4-yl)-4-fluorophenyl)-5-(fluoromethoxy)pyrazine-2-carboxamide; N-[2-[(4aR,6S,8aR)-2-amino-6-methyl-4,4a,5,6-tetrahydropyrano[3,4-d][1,3]thiazin-8a(8H)-yl]-1,3-thiazol-4-yl]-5-(difluoromethoxy)pyridine-2-carboxamide; N-[3-[(4aS,5S,7aS)-2-amino-5-(trifluoromethyl)-4a,5-dihydro-4H-furo[3,4-d][1,3]thiazin-7a(7H)-yl]-4-fluorophenyl]-5-(1H-1,2,4-triazol-1-yl)pyrazine-2-carboxamide; [(1S,5S,6S)-3-amino-5-(2-fluoro-5-[(Z)-2-fluoro-2-[5-(prop-2-yn-1-yloxy)pyrazin-2-yl]ethenyl]phenyl)-5-methyl-2-thia-4-azabicyclo[4.1.0]hept-3-en-1-yl][(3R)-3-methylmorpholin-4-yl]methanone
IC50: 0.0000087 mM for (S)-N-(3-(2-amino-4-methyl-5,6-dihydro-4H-1,3-thiazin-4-yl)-4-fluorophenyl)-5-chloropicolinamide (pH and temperature not specified in the publication); 0.000013 mM for N-(3-((4S,5S)-2-amino-4-methyl-5-phenyl-5,6-dihydro-4H-1,3-thiazin-4-yl)-4-fluorophenyl)-5-(fluoromethoxy)pyrazine-2-carboxamide (pH and temperature not specified in the publication); 0.000014 mM for (S)-N-(3-(2-amino-4-methyl-5,6-dihydro-4H-1,3-thiazin-4-yl)-4-fluorophenyl)-5-fluoropicolinamide (pH and temperature not specified in the publication); 0.000021 mM for (S)-N-(3-(2-amino-4-methyl-5,6-dihydro-4H-1,3-thiazin-4-yl)-4-fluorophenyl)-5-cyanopicolinamide (pH and temperature not specified in the publication); 0.000028 mM for N-(3-((4S,5R)-2-amino-4-methyl-5-phenyl-5,6-dihydro-4H-1,3-thiazin-4-yl)-4-fluorophenyl)-5-(fluoromethoxy)pyrazine-2-carboxamide (pH and temperature not specified in the publication); 0.000074 mM for N-(3-((4S,5R)-2-amino-4-methyl-5-(tetrahydro-2H-pyran-4-yl)-5,6-dihydro-4H-1,3-thiazin-4-yl)-4-fluorophenyl)-5-(fluoromethoxy)pyrazine-2-carboxamide (pH and temperature not specified in the publication); 0.000078 mM for (S)-N-(3-(2-amino-4-methyl-5,6-dihydro-4H-1,3-thiazin-4-yl)-4-fluorophenyl)-5-(fluoromethoxy)pyrazine-2-carboxamide (pH and temperature not specified in the publication); 0.000085 mM for (S)-N-(3-(2-amino-4-methyl-5,6-dihydro-4H-1,3-thiazin-4-yl)-4-fluorophenyl)-5-methoxypyrazine-2-carboxamide (pH and temperature not specified in the publication); 0.000102 mM for (S)-N-(3-(2-amino-4-methyl-5,6-dihydro-4H-1,3-thiazin-4-yl)-4-fluorophenyl)-5-(difluoromethyl)pyrazine-2-carboxamide (pH and temperature not specified in the publication); 0.000129 mM for (R)-N-(3-(7-amino-2,2-difluoro-9-methyl-6-thia-8-azaspiro[3.5]non-7-en-9-yl)-4-fluorophenyl)-5-(fluoromethoxy)pyrazine-2-carboxamide (pH and temperature not specified in the publication); 0.000251 mM for N-(3-((4R,5R)-2-amino-5-methoxy-4-methyl-5,6-dihydro-4H-1,3-thiazin-4-yl)-4-fluorophenyl)-5-(fluoromethoxy)pyrazine-2-carboxamide (pH and temperature not specified in the publication); 0.000316 mM for (S)-N-(3-(2-amino-4-methyl-5,6-dihydro-4H-1,3-thiazin-4-yl)-4-fluorophenyl)-5-(2,2,2-trifluoroethoxy)pyrazine-2-carboxamide (pH and temperature not specified in the publication); 0.000631 mM for (R)-N-(3-(3-amino-1-methyl-9-oxa-4-thia-2-azaspiro[5.5]undec-2-en-1-yl)-4-fluorophenyl)-5-(fluoromethoxy)pyrazine-2-carboxamide (pH and temperature not specified in the publication); 0.00166 mM for (R)-N-(3-(3-amino-9,9-difluoro-5-methyl-2-thia-4-azaspiro[5.5]undec-3-en-5-yl)-4-fluorophenyl)-5-(fluoromethoxy)pyrazine-2-carboxamide (pH and temperature not specified in the publication); 0.00209 mM for (R)-N-(3-(3-amino-5-methyl-9,9-dioxido-2,9-dithia-4-azaspiro[5.5]undec-3-en-5-yl)-4-fluorophenyl)-5-(fluoromethoxy)pyrazine-2-carboxamide (pH and temperature not specified in the publication)

Kumalo, H.M.; Soliman, M.E. A comparative molecular dynamics study on BACE1 and BACE2 flap flexibility (2016), J. Recept. Signal Transduct. Res., 36, 505-514 .
Organisms: Homo sapiens
Natural substrates and products: amyloid-beta precursor protein + H2O -> ?

Wang, Z.; Xu, Q.; Cai, F.; Liu, X.; Wu, Y.; Song, W. BACE2, a conditional beta-secretase, contributes to Alzheimer's disease pathogenesis (2019), JCI Insight, 4, e123431 .
Organisms: Mus musculus
Natural substrates and products: amyloid precursor protein + H2O -> ? (the enzyme cleaves amyloid precursor protein within the Abeta domain, particularly at the zeta-site (Phe20) to produce fragment C80 and prevents Abeta generation)
Inhibitors (-): the juxtamembrane helix of amyloid precursor protein is crucial to inhibit the beta-secretase activity of the enzyme
Function: metabolism (enzyme-mediated beta-cleavage of amyloid precursor protein is a mechanism underlying Alzheimer's disease pathogenesis)
Source tissue: brain cortex; cerebral cortical neuron

Voytyuk, I.; Mueller, S.A.; Herber, J.; Snellinx, A.; Moechars, D.; van Loo, G.; Lichtenthaler, S.F.; De Strooper, B. BACE2 distribution in major brain cell types and identification of novel substrates (2018), Life Sci. Alliance, 1, e201800026 .
Organisms: Mus musculus
Natural substrates and products: amyloid-beta precursor protein + H2O -> ?; delta and notch-like epidermal growth factor-related receptor + H2O -> ?; fibroblast growth factor receptor 1 + H2O -> ?; plexin domain containing 2 + H2O -> ?; vascular cell adhesion molecule 1 + H2O -> ? (proinflammatory tumor necrosis factor induces a drastic increase in enzyme-mediated shedding of vascular cell adhesion molecule 1 in cerebrospinal fluid)
Source tissue: astrocyte; brain cortex; cerebellum; glial cell; hippocampus; neuron; oligodendrocyte; striatum; thalamus

Enzyme: EC 3.4.23.45: memapsin 1.
Ghosh 2019, Protein: BACE2 (Q9Y5Z0)
Ghosh 2019, Names used: BACE2; beta-site amyloid precursor protein cleaving enzyme 2
Fujimoto 2019, Protein: BACE2 (Q9Y5Z0)
Fujimoto 2019, Names used: BACE2; beta-site amyloid precursor protein cleaving enzyme 2
Kumalo 2016, Protein: BACE2 (Q9Y5Z0)
Kumalo 2016, Names used: BACE2; beta-amyloid precursor protein cleavage enzyme 2
Wang 2019, Protein: Bace2 (Q9JL18)
Wang 2019, Names used: BACE2; beta-site APP cleaving enzyme 2
Voytyuk 2018, Protein: Bace2 (Q9JL18)
Voytyuk 2018, Names used: BACE2; beta-site APP cleaving enzyme 2